A human gene variant entry

Variations:
mutations; OmimVar: 133510

Networks:
Nucleotide excision repair (nt06502)

Diseases:
Cockayne syndrome (H00076)
Trichothiodystrophy (H00866)
Xeroderma pigmentosum (H01428)

This variant is ERCC3 mutation.
KEGG variant 2071v1, Homo sapiens
Type: Loss of function
Gene: ERCC3  ERCC excision repair 3, TFIIH core complex helicase subunit

References:
Oh KS et al. Phenotypic heterogeneity in the XPB DNA helicase gene (ERCC3): xeroderma pigmentosum without and with Cockayne syndrome. Hum Mutat 27:1092-103 (2006) PMID:16947863
